Module: Guanine ribonucleotide biosynthesis, IMP => GDP,GTP
KEGG module M00050
Class: Pathway modules > Nucleotide metabolism > Purine metabolism

[Reaction steps]
Step 1: IMP => Xanthosine 5'-phosphate. IMP + NAD+ + H2O <=> Xanthosine 5'-phosphate + NADH + H+ (R01130, EC 1.1.1.205); catalysed by IMP dehydrogenase (IMPDH, guaB, K00088). Genes: human IMPDH1, IMPDH2; budding yeast IMD2, IMD3, IMD4; Arabidopsis AT1G16350, AT1G79470; E. coli guaB.
Step 2: Xanthosine 5'-phosphate => GMP. ATP + Xanthosine 5'-phosphate + Ammonia <=> AMP + Diphosphate + GMP (R01230, EC 6.3.5.2); catalysed by GMP synthase (glutamine-hydrolysing) (guaA, GMPS, K01951). Genes: human GMPS; budding yeast GUA1; Arabidopsis AT1G63660; E. coli guaA. Alternatively: ATP + Xanthosine 5'-phosphate + L-Glutamine + H2O <=> AMP + Diphosphate + GMP + L-Glutamate (R01231, EC 6.3.5.2); catalysed by GMP synthase (glutamine-hydrolysing) (guaA, GMPS, K01951). Genes: human GMPS; budding yeast GUA1; Arabidopsis AT1G63660; E. coli guaA.
Step 3: GMP => GDP. ATP + GMP <=> ADP + GDP (R00332, EC 2.7.4.8); catalysed by guanylate kinase (gmk, GUK1, K00942). Genes: human GUK1; budding yeast GUK1; Arabidopsis GK-1, AT3G06200, AGK2; E. coli gmk.
Step 4: GDP => GTP. ATP + GDP <=> ADP + GTP (R00330, EC 2.7.4.6); catalysed by nucleoside-diphosphate kinase (ndk, NME, K00940), adenylate/nucleoside-diphosphate kinase (AK9, K18533). Genes: human NME6, NME7, NME1, NME2, NME3, NME4, NME1-NME2, NME5, AK9; budding yeast YNK1; Arabidopsis NDPK1, NDPK3, AT4G23900, NDPK2; E. coli ndk.

[Required orthologs, block by block]
Step 1: IMP dehydrogenase (IMPDH, guaB, K00088)
Step 2: GMP synthase (glutamine-hydrolysing) (guaA, GMPS, K01951)
Step 3: guanylate kinase (gmk, GUK1, K00942)
Step 4: nucleoside-diphosphate kinase (ndk, NME, K00940) or adenylate/nucleoside-diphosphate kinase (AK9, K18533)

[Logical definition]
K00088 K01951 K00942 (K00940,K18533)

[Pathways]
- Purine metabolism (map00230)
- Metabolic pathways (map01100)
- Nucleotide metabolism (map01232)
